Organism: Shigella boydii serotype 4 (strain Sb227)

Member: L-rhamnose mutarotase, gene rhaM (SBO_3919), UniProt Q31U88, EC 5.1.3.32
  alpha-L-rhamnose = beta-L-rhamnose [RHEA:25584]
  Location: Cytoplasm
  Evidence for the pathway: by sequence model

Pathway: L-rhamnose metabolism (carbohydrate metabolism) in Shigella boydii serotype 4 (strain Sb227).
